Pathway figure: Diagrams showing signal transduction pathways used by chemokines and the proinflammatory cytokine IL-6
Paper: Impact of Increased Astrocyte Expression of IL-6, CCL2 or CXCL10 in Transgenic Mice on Hippocampal Synaptic Function. Donna L. Gruol. Brain Sci. 2016 Jun;6(2):19. PMC4931496, F1
Text mining of the figure suggests these Homo sapiens genes: PLCB2, MAPK13, PRKCZ, MAPK10, PLCE1, MAPK3, MAPK9, PRKCB, PRKCD, MAPK12, PIK3CA, PIK3R6, PRKCQ, CXCL1, PLCD3, PLCB1, MAPK1, CXCL10, CXCL9, PF4, PLCB3, PLCB4, PLCD1, PLCG1, PLCG2, PIK3R5, JAK2, CXCL2, CXCL3, CXCL8, STAT1, STAT2, MAPK8, MAPK11, STAT5A, STAT5B, STAT6, PRKCG, PRKCH, PRKCI, PIK3R4, PIK3CB, PIK3CD, PIK3CG, PIK3R3, PRKD3, PRKCA, PPBP, CXCL6, PRKCE, CXCL12, CXCL14, IL6, CXCL11, CXCL13, TYK2, MAPK14, SAT1, CXCL5, STAT3, STAT4, PLCZ1, JAK1, JAK3, PLCD4

Caption: Diagrams showing signal transduction pathways used by chemokines and the proinflammatory cytokine IL-6. A plus sign within a circle indicates activation of the target molecule and a minus sign within a circle indicates inhibition of the target molecule. (A) Agonist binding to the G-protein coupled receptors (GPCR) initiates dissociation of the G-protein heterotrimer coupled to the receptor into Gα and Gβγ subunits. The Gα and Gβγ subunits then activate or inhibit downstream effectors. These effectors include ion channels, such as voltage-gated calcium channels (VGCC), and signal transduction molecules including phospholipase C (PLC) and adenylate cyclase (Acyc). Activation of PLC leads to the production of other signaling molecules including diacylglycerol (DAG) and inositol trisphosphate (IP3), and downstream activation of protein kinase C (PKC) and inositol trisphosphate receptors (IP3R), which regulate the release of calcium from intracellular stores; (B) IL-6 can signal through either a membrane bound (classic signaling) or a soluble (trans-signaling) IL-6R. The IL-6/IL-6R complex interacts with gp130 to activate the JAK/STAT signaling pathway. In addition, the IL-6/IL-6R/gp130 complex can activate RAS/mitogen-activated protein kinase (p44/42 MAPK, also called ERK1/2; MAPK) and phosphatidylinositol-3 kinase (PI3K) signaling pathways. All three signaling pathways activate additional downstream signaling molecules and effectors.
